Curated chemical-gene interactions, Comparative Toxicogenomics Database
Organism: Mus musculus

Interactions in context:
- the compound promotes the reaction [SLC22A20 protein results in increased uptake of estrone sulfate] (PMID 16478971)
- Cefoperazone inhibits the reaction [SLC22A7 protein results in increased uptake of the compound] (PMID 12065749)
- Cimetidine inhibits the reaction [SLC22A7 protein results in increased uptake of the compound] (PMID 12065749)
- Enalapril inhibits the reaction [SLC22A7 protein results in increased uptake of the compound] (PMID 12065749)
- Erythromycin inhibits the reaction [SLC22A7 protein results in increased uptake of the compound] (PMID 12065749)
- Indocyanine Green inhibits the reaction [SLC22A7 protein results in increased uptake of the compound] (PMID 12065749)
- Oxaloacetates inhibits the reaction [SLC22A7 protein results in increased uptake of the compound] (PMID 12065749)
- SLC22A7 protein results in increased uptake of the compound (PMID 12065749)
- Sulfobromophthalein inhibits the reaction [SLC22A7 protein results in increased uptake of the compound] (PMID 12065749)

Compound: Glutarates (MeSH D005977)
